Pathway figure: Canonical and non-canonical pathways of C3 activation and effector outcomes
Paper: Complement C3 in panvascular disease: a central integrator of immune signaling and vascular remodeling. Yu Li, et al. Clin Sci (Lond). 2025 Nov;139(21). PMC12687451, F1
Candidate Homo sapiens genes, from OCR of the figure and alias matching: C3, NAIP, PLG, C5, CR1, CR2

Caption: Complement C3 integrates signals from three canonical pathways: the alternative pathway (triggered by pathogens or altered self), the lectin pathway (via lectin recognition of microbial patterns), and the classical pathway (via antibody-antigen immune complexes). C3 is also activated by intracellular C3 convertases (complosome) and by host- and pathogen-derived proteases, including granzyme K, trypsin, thrombin, plasmin, kallikrein, and microbial enzymes (e.g., aureolysin, NalP, CgCTSL-2, and SPATE family proteases). Locally produced C3 from non-hepatic cells further amplifies complement activity. Cleavage of C3 yields C3a, which promotes inflammation via C3aR, and C3b, which propagates amplification loops, contributes to C5 convertase assembly, and initiates formation of the membrane attack complex (MAC). C3b is further processed into iC3b, C3dg, and C3d, which modulate immune responses through complement receptors (CR1-CR4). C3, complement C3; C3a, complement C3a; C3b, complement C3b; C3bBb,alternative pathway C3 convertase; C4, complement C4; C2, complement C2; C4bC2b, classical/lectin pathway C3 convertase; C5, complement C5; C5a, complement C5a; C5b, complement C5b; C5aR, C5a receptor; CgCTSL-2, crassostrea gigas cathepsin L-like protease 2; CR1, complement receptor 1; CR2, complement receptor 2; CR3, complement receptor 3; CR4, complement receptor 4; C3aR, C3a receptor; EspP, extracellular serine protease, plasmid-encoded; iC3b, inactivated C3b; C3d, degradation fragment of C3; MAC, membrane attack complex; NaIP, Neisserial autotransporter lipoprotein protease; NK cells, natural killer cells; PAMP, pathogen-associated molecular patterns; Pet, Plasmid-encoded toxin; Pic, Protease involved in colonization; Sat, secreted autotransporter toxin; SVMPs, snake venom metalloproteinases
